Metabolome and Transcriptome Sequencing Analysis Reveals Anthocyanin Metabolism in Pink Flowers of Anthocyanin-Rich Tea (Camellia sinensis)
Metabolome and Transcriptome Sequencing Analysis Reveals Anthocyanin Metabolism in Pink Flowers of Anthocyanin-Rich Tea (Camellia sinensis). Dylan O’Neill Rothenberg, et al. Molecules. 2019 Mar;24(6):1064. PMC6471635, F7a

Key structural genes and their expression level of involved in anthocyanin biosynthesis pathway. (A) the number of DEGs involved in anthocyanin biosynthetic pathway. (B) The heatmap of key structural genes and expression level. The color scale represents the log2 values (FPKM) of the tea flower during the BTP1, BTP2, BTP3, BTP4, and BTP5 stages (from left to right).
